Curated chemical-gene interactions, Comparative Toxicogenomics Database
Organism: Homo sapiens

The compound results in decreased activity of protein:
- AOC3 (PMID 11543647)
- GRIN1 (PMID 19788891)

Interactions in context:
- the compound inhibits the reaction [Estradiol results in increased activity of ESR1 protein] (PMID 19788891)

Effects on cell and tissue processes:
- [Pargyline co-treated with the compound] results in decreased hydrogen peroxide biosynthetic process, in Abdominal Fat (PMID 27475863)

Compound: carbamylhydrazine (MeSH C010059)
